MNXR126204: 2-methyl-branched-chain-acyl-CoA:NAD+ 2-oxidoreductase

Reaction: NADH (MNXM10) + (2E)-2-methylbut-2-enoyl-CoA (MNXM1364002) + H(+) (MNXM1) = (2S)-2-methylbutanoyl-CoA (MNXM1364163) + NAD(+) (MNXM8)
Mass and charge balanced.
EC numbers: 1.3.1.52 (Transferred entry: 1.3.8.5)

The same reaction in each source database:
- ModelSEED rxn02267 (2-methyl-branched-chain-acyl-CoA:NAD+ 2-oxidoreductase; R03169): NAD + 2-Methylbutyryl-CoA = NADH + H+ + Tiglyl-CoA
